Late Phase of HIV Life Cycle

Organism: Homo sapiens
Source: Reactome R-HSA-162599; GO: viral process (GO:0016032)

The late phase of the HIV-1 life cycle includes the regulated expression of the HIV gene products and the assembly of viral particles. The assembly of viral particles will be covered in a later release of Reactome. HIV-1 gene expression is regulated by both cellular and viral proteins. Although the initial activation of the HIV-1 transcription is facilitated by cellular transcription factors including NF-kappa B (Nabel and Baltimore, 1987), this activation results in the production of primarily short transcripts (Kao et al., 1987). Expression of high levels of the full length HIV-1 transcript requires the function of the HIV-1 Tat protein which promotes elongation of the HIV-1 transcript (reviewed in Karn, 1999; Taube et al. 1999; Liou et al., 2004; Barboric and Peterlin 2005). The HIV-1 Rev protein is required post-transcriptionally for the expression of the late genes. Rev functions by promoting the nuclear export of unspliced and partially spliced transcripts that encode the major structural proteins Gag, Pol and Env, and the majority of the accessory proteins (Malim et al., 1989; reviewed in Pollard and Malim 1998 .
References, PMID: 2784194, 15183343, 10562489, 3031512, 2825027, 9891806, 10550206, 15719065

Part of: HIV Life Cycle
Sub-pathways:
- Transcription of the HIV genome (followed by: Rev-mediated nuclear export of HIV RNA)
- Rev-mediated nuclear export of HIV RNA
- Budding and maturation of HIV virion
- Assembly Of The HIV Virion

Steps in order:

(1) Myristoylation of Nef
Reaction: MYS-CoA + nef -> CoA-SH + myristoylated nef
Takes place in: cytosol
Catalyst: NMT1, myristoyltransferase activity (EC 2.3.1)
Nef amino terminal myristoylation has been shown to be critical for many of Nef's functions. As expected myristoylated Nef can be identified as co-fractionating with cell membranes and cytoskeletal components.
Where:
  MYS-CoA = myristoyl-CoA(4-)
  CoA-SH = coenzyme A(4-)
  myristoylated nef: with N-myristoylglycine at 1
References, PMID: 15613341, 8151761, 7797518, 8124721

Participating genes (sub-pathways included) (138): 9502, AAAS, CCNH, CCNK, CCNT1, CCNT2, CDK7, CDK9, CHMP2A, CHMP2B, CHMP3, CHMP4A, CHMP4B, CHMP4C, CHMP5, CHMP6, CHMP7, CTDP1, ELL, ELOA, ELOA2, ELOB, ELOC, ERCC2, ERCC3, FURIN, GTF2A1, GTF2A2, GTF2B, GTF2E1, GTF2E2, GTF2F1, GTF2F2, GTF2H1, GTF2H2, GTF2H3, GTF2H4, GTF2H5, MNAT1, MVB12A, MVB12B, NCBP1, NCBP2, NDC1, NEDD4L, NELFA, NELFB, NELFCD, NELFE, NMT1, NMT2, NUP107, NUP133, NUP153, NUP155, NUP160, NUP188, NUP205, NUP210, NUP214, NUP35, NUP37, NUP42, NUP43, NUP50, NUP54, NUP58, NUP62, NUP85, NUP88, NUP93, NUP98, PDCD6IP, POLR2A, POLR2B, POLR2C, POLR2D, POLR2E, POLR2F, POLR2G, POLR2H, POLR2I, POLR2J, POLR2K, POLR2L, POM121, POM121C, PPIA, RAE1, RAN, RANBP1, RANBP2, RANGAP1, RCC1, RNGTT, RNMT, RPS27A, SEC13, SEH1L, SSRP1, SUPT16H, SUPT4H1, SUPT5H, TAF1, TAF10, TAF11, TAF12, TAF13, TAF15, TAF1L, TAF2, TAF3, TAF4, TAF4B, TAF5, TAF6, TAF7, TAF7L, TAF8, TAF9, TAF9B, TBP, TCEA1, TPR, TSG101, UBA52, UBAP1, UBB, UBC, VPS28, VPS37A, VPS37B, VPS37C, VPS37D, VPS4A, VPS4B, VTA1, XPO1
HIV-1 M:B_HXB2R genes: env, gag, gag-pol, nef, rev, tat, vif, vpr, vpu
Human immunodeficiency virus 1 genes: EMBL:AF033819